A drug

## Properties
  Formula: C40H48BrN6O9S. Na
  Exact mass: 890.2285
  Mol weight: 891.80

## Efficacy
  Antiviral, Protease inhibitor

## Targets
  HCV NS3/4A protease

## Pathways of the targets
  Viral genome structure (ko03230)
  Viral replication (ko03240)
  Hepatitis C (ko05160)

## Class
  Antiviral
  DG03198  Anti-HCV agent
  DG02001  HCV NS3/4A protease inhibitor

The drug described above: Faldaprevir sodium (JAN/USAN)
KEGG drug D10462

## Classification
  Anatomical Therapeutic Chemical (ATC) classification > J ANTIINFECTIVES FOR SYSTEMIC USE > J05 ANTIVIRALS FOR SYSTEMIC USE > J05A DIRECT ACTING ANTIVIRALS > J05AP Antivirals for treatment of HCV infections > J05AP04 Faldaprevir
  Drug groups > Antiviral > DG03198  Anti-HCV agent > DG02001  HCV NS3/4A protease inhibitor
  Antimicrobials > Antivirals > Polyprotein cleavage inhibitor > HCV NS3/4A inhibitor

## Comment
  Treatment of chronic Hepatitis C infection
  ATC code: J05AP04

## Cross-references
  CAS: 1215856-44-2
  PubChem: 172232555
